RHEA:66684: S-nitroso-L-cysteinyl-[GAPDH] + L-cysteinyl-[protein] = L-cysteinyl-[GAPDH] + S-nitroso-L-cysteinyl-[protein]

Left side:
- S-nitroso-L-cysteinyl-[GAPDH]: GENERIC:17090; reactive part S-nitroso-L-cysteine residue (CHEBI:149494)
- L-cysteinyl-[protein]: GENERIC:10131; reactive part L-cysteine residue (CHEBI:29950)
Right side:
- L-cysteinyl-[GAPDH]: GENERIC:17089; reactive part L-cysteine residue (CHEBI:29950)
- S-nitroso-L-cysteinyl-[protein]: GENERIC:17091; reactive part S-nitroso-L-cysteine residue (CHEBI:149494)
Reaction SMILES (left to right): *N[C@@H](CSN=O)C(*)=O.*N[C@@H](CS)C(*)=O>>*N[C@@H](CS)C(*)=O.*N[C@@H](CSN=O)C(*)=O
Status: approved, chemically balanced.
Gene Ontology function: GO:0035605 peptidyl-cysteine S-nitrosylase activity
Specific form of: S-nitroso-L-cysteinyl-[NO transferase protein] + L-cysteinyl-[protein] = L-cysteinyl-[NO transferase protein] + S-nitroso-L-cysteinyl-[protein] (RHEA:67152)

Enzymes curated in Swiss-Prot (25 proteins, 24 organisms):
- Rattus norvegicus (Rat): Gapdh, Glyceraldehyde-3-phosphate dehydrogenase (P04797; physiological direction left-to-right; experimental; PMID:20972425)
- Bos taurus (Bovine): GAPDH, Glyceraldehyde-3-phosphate dehydrogenase (P10096; physiological direction left-to-right; by similarity)
- Canis lupus familiaris (Dog) (Canis familiaris): GAPDH, Glyceraldehyde-3-phosphate dehydrogenase (Q28259; physiological direction left-to-right; by similarity)
- Cavia porcellus (Guinea pig): GAPDH, Glyceraldehyde-3-phosphate dehydrogenase (P70685; physiological direction left-to-right; by similarity)
- Columba livia (Rock dove): GAPDH, Glyceraldehyde-3-phosphate dehydrogenase (O57479; physiological direction left-to-right; by similarity)
- Coturnix japonica (Japanese quail) (Coturnix coturnix japonica): GAPDH, Glyceraldehyde-3-phosphate dehydrogenase (Q05025; physiological direction left-to-right; by similarity)
- Cricetulus griseus (Chinese hamster) (Cricetulus barabensis griseus): GAPDH, Glyceraldehyde-3-phosphate dehydrogenase (P17244; physiological direction left-to-right; by similarity)
- Danio rerio (Zebrafish) (Brachydanio rerio): gapdh-2, Glyceraldehyde-3-phosphate dehydrogenase 2 (Q5MJ86; physiological direction left-to-right; by similarity); gapdh, Glyceraldehyde-3-phosphate dehydrogenase (Q5XJ10; physiological direction left-to-right; by similarity)
- Felis catus (Cat) (Felis silvestris catus): GAPDH, Glyceraldehyde-3-phosphate dehydrogenase (Q9N2D5; physiological direction left-to-right; by similarity)
- Gallus gallus (Chicken): GAPDH, Glyceraldehyde-3-phosphate dehydrogenase (P00356; physiological direction left-to-right; by similarity)
- Homo sapiens (Human): GAPDH, Glyceraldehyde-3-phosphate dehydrogenase (P04406; physiological direction left-to-right; by similarity)
- Jaculus orientalis (Greater Egyptian jerboa): Glyceraldehyde-3-phosphate dehydrogenase, muscle (P80534; physiological direction left-to-right; by similarity)
- Meleagris gallopavo (Wild turkey): GAPDH, Glyceraldehyde-3-phosphate dehydrogenase (O57672; physiological direction left-to-right; by similarity)
- Mesocricetus auratus (Golden hamster): GAPDH, Glyceraldehyde-3-phosphate dehydrogenase (P51640; physiological direction left-to-right; by similarity)
- Mus musculus (Mouse): Gapdh, Glyceraldehyde-3-phosphate dehydrogenase (P16858; physiological direction left-to-right; by similarity)
- Mustela putorius furo (European domestic ferret) (Mustela furo): GAPDH, Glyceraldehyde-3-phosphate dehydrogenase (A3FKF7; physiological direction left-to-right; by similarity)
- Oncorhynchus mykiss (Rainbow trout) (Salmo gairdneri): gapdh, Glyceraldehyde-3-phosphate dehydrogenase (O42259; physiological direction left-to-right; by similarity)
- Oryctolagus cuniculus (Rabbit): GAPDH, Glyceraldehyde-3-phosphate dehydrogenase (P46406; physiological direction left-to-right; by similarity)
- Ovis aries (Sheep): GAPDH, Glyceraldehyde-3-phosphate dehydrogenase (Q28554; physiological direction left-to-right; by similarity)
- Pelodiscus sinensis (Chinese softshell turtle) (Trionyx sinensis): GAPDH, Glyceraldehyde-3-phosphate dehydrogenase (Q5R2J2; physiological direction left-to-right; by similarity)
- Pongo abelii (Sumatran orangutan) (Pongo pygmaeus abelii): GAPDH, Glyceraldehyde-3-phosphate dehydrogenase (Q5RAB4; physiological direction left-to-right; by similarity)
- Spermophilus citellus (European ground squirrel) (Citellus citellus): GAPDH, Glyceraldehyde-3-phosphate dehydrogenase (Q4KYY3; physiological direction left-to-right; by similarity)
- Sus scrofa (Pig): GAPDH, Glyceraldehyde-3-phosphate dehydrogenase (P00355; physiological direction left-to-right; by similarity)
- Xenopus laevis (African clawed frog): gapdh, Glyceraldehyde-3-phosphate dehydrogenase (P51469; physiological direction left-to-right; by similarity)

Literature: PMID:20972425
